Pathway figure: Regulation of immune EP expression by Tumour necrosis factor (TNF) signalling after exposure of IPEC-J2 cells to micro algae extracts in the absence and presence of ETEC
Paper: Transcriptional response of cultured porcine intestinal epithelial cells to micro algae extracts in the presence and absence of enterotoxigenic Escherichia coli. Marcel Hulst, et al. Genes Nutr. 2019;14:8. PMC6423797, Fig. 2
Text mining of the figure suggests these Homo sapiens genes: TNF, CR1L, CASP7, FADD, CA12, CASP3, CSF1, ITCH, FAS, IL6, TRADD, MMP3, NOD2, MLKL, SELE, NFKBIA, PTGS2, CASP10

Caption: Regulation of immune EP expression by Tumour necrosis factor (TNF) signalling after exposure of IPEC-J2 cells to micro algae extracts in the absence and presence of ETEC. DEGs are highlighted in red or encircled in the original KEGG “TNF signalling pathway” scheme
